A biochemical reaction

Equation
Urate + NADH + H+ + Oxygen <=> 5-Hydroxyisourate + NAD+ + H2O

Compounds
H2O (C00001, H2O)
NAD+ (C00003, C21H28N7O14P2)
NADH (C00004, C21H29N7O14P2)
Oxygen (C00007, O2)
H+ (C00080, H)
Urate (C00366, C5H4N4O3)
5-Hydroxyisourate (C11821, C5H4N4O4)

Substrate-product pairs
NAD+ / NADH (RC00001)
Urate / 5-Hydroxyisourate (RC02551)

Pathways
Purine metabolism (map00230)
Metabolic pathways (map01100)
Microbial metabolism in diverse environments (map01120)

Modules
Purine degradation, xanthine => urea (M00546)

This reaction is urate,NADH:oxygen oxidoreductase (5-hydroxyisourate forming).
KEGG reaction R09514

Enzymes
FAD-dependent urate hydroxylase (EC 1.14.13.113)

Orthologs
FAD-dependent urate hydroxylase (hpxO, K16839)
FAD-dependent urate hydroxylase (hpyO, K22879)

Cross-references
RHEA: 27332
